Organism: Brassica juncea (Indian mustard) (Sinapis juncea)

Sub-pathway: agmatine from L-arginine
Step 1 of 1: Arginine decarboxylase, gene ADC1, UniProt O82475, EC 4.1.1.19
  L-arginine + H(+) = agmatine + CO2 [RHEA:17641]
  Cofactors: pyridoxal 5'-phosphate, Mg(2+)

Pathway: agmatine biosynthesis (amine and polyamine biosynthesis) in Brassica juncea (Indian mustard) (Sinapis juncea).
